EC 3.2.1.89: arabinogalactan endo-beta-1,4-galactanase (BRENDA)
Reaction: The enzyme specifically hydrolyses (1->4)-beta-D-galactosidic linkages in type I arabinogalactans.
Class: Hydrolases > Glycosylases > Glycosidases, i.e. enzymes that hydrolyse O- and S-glycosyl compounds
Synonyms: arabinogalactanase, beta-1,4-galactanase, beta-D-galactanase, BLGAL, endo-1,4-beta-galactanase, endo-beta-1,4-D-galactanase, endo-beta-1,4-galactanase, endo-beta-D-1,4-galactanase, endogalactanase A, GALA, galactanase, GALB, More, PcGAL1

Nakano, H.; Takenishi, S.; Watanabe, Y. Formation of transfer products from soybean arabinogalactan and glycerol by galactanase from Penicillium citrinum (1988), Agric. Biol. Chem., 52, 1913-1921.
Organisms: Penicillium citrinum
Natural substrates and products: arabinogalactan + H2O -> galactose
Substrates and products: o-nitrophenyl-beta-D-galactopyranoside + H2O -> o-nitrophenol + galactose + pyranose
Localisation: extracellular

Nakano, H.; Takenishi, S.; Watanabe, Y. Action of galactanase from Penicillium citrinum on o-nitrophenyl-beta-D-galacopyranoside (1986), Agric. Biol. Chem., 50, 3005-3012.
Organisms: Penicillium citrinum
Natural substrates and products: arabinogalactan + H2O -> galactose
Localisation: extracellular

Nakano, H.; Takenishi, S.; Watanabe, Y. Purification and properties of two galactanases from Penicillium citrinum (1985), Agric. Biol. Chem., 49, 3445-3454.
Organisms: Penicillium citrinum
Natural substrates and products: arabinogalactan + H2O -> galactose
Substrates and products: beta-(1->4)-D-galactotriose + H2O -> D-galactose (by galactanase I); galactobiose + H2O -> galactose (by galactanase I); galactotetraose + H2O -> galactose (by galactanase I); p-nitrophenyl-beta-D-galactoside + H2O -> p-nitrophenol + galactose
Inhibitors (-): arabinose (o-nitrophenyl-beta-D-galactoside hydrolyzing activity); Fe3+; galactose (o-nitrophenyl-beta-D-galactoside hydrolyzing activity); glucose (o-nitrophenyl-beta-D-galactoside hydrolyzing activity); Hg2+; lactose (o-nitrophenyl-beta-D-galactoside hydrolyzing activity); xylose (o-nitrophenyl-beta-D-galactoside hydrolyzing activity)
Specific activity: 224 µmol/min/mg (galactanase II); 238 µmol/min/mg (galactanase I)
Localisation: extracellular
Subunits: monomer (1 * 35000 SDS-PAGE)
Molecular weight: 35000 Da
pH optimum: 4.5
Temperature optimum: 55 °C
pH stability: 4-10
Thermal stability: 55 °C (stable for 10 min at pH 5.5)
Crystal structure: galactanase I forms a hexagonal crystal

Voragen, A.G.J.; Geerst, F.; Pilnik, W. Hemi-cellulases in enzymic fruit processing (1982), Util. Enzymes Technol. Aliment. , Symp. Int. (Dupuy, P. , ed. ), Tech. Doc. Lavoisier Paris, , 497-502.
Organisms: Bacillus subtilis, Bacillus subtilis F-11
Substrates and products: arabinogalactan + H2O -> galactose [Bacillus subtilis, Bacillus subtilis F-11]
Specific activity: 46.4 µmol/min/mg [Bacillus subtilis]
Localisation: extracellular [Bacillus subtilis]
pH optimum: 6 [Bacillus subtilis]

Urbanek, H.; Zalewska-Sobczak, J. 1.4-beta-Galactanases and 1.3-beta-galactanases of Botrytis cinerea isolate infecting apple (1986), Biochem. Physiol. Pflanz., 181, 321-329.
Organisms: Botrytis cinerea
Substrates and products: arabinogalactan + H2O -> galactose
Localisation: extracellular
pH optimum: 4 (galactanase I); 4.5 (galactanase II)
Purification: partial

Bauer, W.D.; Bateman, D.F.; Whalen, C.H. Purification of an endo-beta-1.4 galactanase produced by Sclerotinia sclerotiorum: effects on isolated plant cell walls and potato tissue (1977), Phytopathology, 67, 862-868.
Organisms: Sclerotinia sclerotiorum
Substrates and products: arabinogalactan + H2O -> galactose
Localisation: extracellular
Molecular weight: 22000-24000 Da (gel filtration)
pH optimum: 4.5
Storage: -20°C loss of activity; 4°C, 50 mM sodium acetate, pH 5.0, several weeks
Purification: partial

Labavitch, J.M.; Freeman, L.E.; Albersheim, P. Structure of plant cell walls: purification and characterization of a beta-1.4-galactanase which degrades a structural component of the primary cell walls of dicots (1976), J. Biol. Chem., 251, 5904-5910.
Organisms: Bacillus subtilis
Substrates and products: arabinogalactan + H2O -> galactose
Specific activity: 1790 µmol/min/mg
Localisation: extracellular
pH optimum: 6
pH range: 4-8 (inactive below and above)
Temperature optimum: 48 °C
Temperature range: 6-48 °C (loses activity above, inactive at 60°C)

Mullen, J.M.; Bateman, D.F. Polysaccharide degrading enzymes produced by Fusarium roseum "Avanaceum" in culture and during pathogenesis (1975), Physiol. Plant Pathol., 6, 233-246.
Organisms: Fusarium sambucinum
Substrates and products: arabinogalactan + H2O -> galactose
Localisation: extracellular
Molecular weight: 66000-67000 Da (gel filtration)
pH optimum: 5

Emi, S.; Yamamoto, T. Purification and properties of several galactanases of Bacillus subtilis var. amylosacchariticus (1972), Agric. Biol. Chem., 36, 1945-1954.
Organisms: Bacillus subtilis
Substrates and products: arabinogalactan + H2O -> galactose
Inhibitors (-): EDTA (complete inactivation)
Specific activity: 166 µmol/min/mg (galactanase I); 180 µmol/min/mg (galactanase III); 199 µmol/min/mg (galactanase II)
Localisation: extracellular
Molecular weight: 32000 Da (galactanase III, gel filtration); 35000 Da (galactanase I, gel filtration); 36000 Da (galactanase II, gel filtration)
pH stability: 5.5-10.5 (in presence of Ca2+)
Thermal stability: 50 °C (stable below)

Emi, S.; Fukumoto, J.; Yamamoto, T. Studies of hemicellulolytic enzymes of Bacillus subtilis: part I purification, crystallization and some properties of arabinogalactanase (1971), Agric. Biol. Chem., 35, 1891-1898.
Organisms: Bacillus subtilis
Substrates and products: arabinogalactan + H2O -> galactose
Inhibitors (-): Ag+; Fe3+; Hg2+
Specific activity: 185 µmol/min/mg
Localisation: extracellular
Molecular weight: 37000 Da (sedimentation equilibrium)
pH stability: 5-9.5 (at 30°C)
Crystal structure: concentrated enzyme solution crystallized in the cold

Dekker, R.F.H. Biodegradation of the hemicelluloses (1985), Biosynthesis and Biodegradation of Wood Components (Higuchi,T. , ed. ), , 505-532.
Organisms: Bacillus subtilis
Substrates and products: arabinogalactan + H2O -> galactose
Localisation: extracellular

Oxenboll Sorensen, S.; Pauly, M.; Bush, M.; Skjot, M.; McCann, M.C.; Borkhardt, B.; Ulvkov, P. Pectin engineering: modification of potato pectin by in vivo expression of an endo-1.4-beta-D-galactanase (2000), Proc. Natl. Acad. Sci. USA, 97, 7639-7644.
Organisms: Aspergillus aculeatus
Localisation: extracellular
Post-translational modification: proteolytic modification
Molecular weight: 38000 Da (Western blotting)
pH optimum: 4
Temperature optimum: 50-55 °C
Cloning: expression in potato

Ryttersgaard, C.; Poulsen, J.C.N.; Christgau, S.; Sandal, T.; Dalboge, H.; Larsen, S. Crystallization and preliminary x-ray studies of beta-1,4-galactanase from Aspergillus aculeatus (1999), Acta Crystallogr. Sect. D, 55, 929-930.
Organisms: Aspergillus aculeatus
Localisation: extracellular
Post-translational modification: glycoprotein (N-glycosylation, mannose residues)
Molecular weight: 43000 Da (calculation from sequence of DNA); 44000 Da (recombinant enzyme)
Crystal structure: hanging drops, vapour-diffusion, 30% polyethylene glycol 400, 0.2 M CaCl2, 0.1 M Na HEPES, pH 7.5, orthorhombic space group
Cloning: overexpression in Aspergillus oryzae

Christgau, S.; Sandal, T.; Dalboge, H. Expression cloning, purification and characterization of a beta-1,4-galactanase from Aspergillus aculeatus (1995), Curr. Genet., 27, 135-141.
Organisms: Aspergillus aculeatus
Localisation: extracellular
Post-translational modification: glycoprotein (N-glycosylation, mannose residues)
Molecular weight: 44000 Da
pH optimum: 4
Temperature optimum: 45-65 °C
pH stability: 2-8
Thermal stability: 50 °C (stable below); 60 °C (stable below); 70 °C (stable below)
Cloning: expression in Saccharomyces cerevisiae

Yamaguchi, F.; Inoue, S.i.; Hatanaka, C. Purification and properties of endo-beta-1,4-D-galactanase from Aspergillus niger (1995), Biosci. Biotechnol. Biochem., 59, 1742-1744.
Organisms: Aspergillus niger
Specific activity: 6593 µmol/min/mg
Localisation: extracellular
Molecular weight: 32000 Da
pH optimum: 3.5
Temperature optimum: 55 °C

Lahaye, M.; Thibault, J.V.& J.F. endo-beta-1,4-D-Galactanase from Aspergillus niger var. aculeatus: purification and some properties (1991), Carbohydr. Polym., 15, 431-444.
Organisms: Aspergillus niger
Localisation: extracellular
Molecular weight: 38000 Da (SDS-PAGE)
pH optimum: 3.5
Temperature optimum: 50-55 °C
pH stability: 4-7
Thermal stability: 30 °C (above 30°C the activity is reduced after 30 min)

Tsumura, K.; Hashimoto, Y.; Akiba, T.; Horikoshi, K. Purifications and properties of galactanases from alkalophilic Bacillus sp. S-2 and S-39 (1991), Agric. Biol. Chem., 55, 1265-1271.
Organisms: Bacillus sp. (in: Bacteria)
Protein: strains S-2 and S-39
Localisation: extracellular
Molecular weight: 36000 Da (S-2)
pH optimum: 4 (S-39); 10 (S-2)
Temperature optimum: 40 °C (S-39); 50 °C (S-2)
pH stability: 5-12 (S-39); 7-12 (S-2)
Thermal stability: 45 °C (S-2, at pH 10 for 15 min stable); 60 °C (S-39 at pH 4 for 15 min stable)

Kimura, I.; Yoshioka, N.; Tajima, S. Purification and characterization of an endo-1,4-beta-D-galactanase from Aspergillus sojae (1998), J. Ferment. Bioeng., 85, 48-52.
Organisms: Aspergillus sojae
Inhibitors (-): Ag+; Fe3+; Hg2+; Mn2+
Specific activity: 660 µmol/min/mg
Localisation: extracellular
Subunits: monomer (1 * 39700 SDS-PAGE)
Molecular weight: 39700 Da (1 * 39700 SDS-PAGE)
pH optimum: 4.5
Temperature optimum: 50 °C
pH stability: 6-10
Thermal stability: 60 °C (complete loss of activity)

Ryttersgaard, C.; Lo Leggio, L.; Coutinho, P.M.; Henrissat, B.; Larsen, S. Aspergillus aculeatus beta-1,4-galactanase: substrate recognition and relations to other glycoside hydrolases in clan GH-A (2002), Biochemistry, 41, 15135-15143.
Organisms: Aspergillus aculeatus
Natural substrates and products: involved in pectin degradation
Crystal structure: presence of divalent cations, preferably Ca2+

Luonteri, E.; Laine, C.; Uusitalo, S.; Teleman, A.; Siika-aho, M.; Tenkanen, M. Purification and characterization of Aspergillus beta-D-galactanases acting on beta-1,4- and beta-1,3/6-linked arabinogalactans (2003), Carbohydr. Polym., 53, 155-168.
Organisms: Aspergillus aculeatus
Protein: from a commercial product Pectinex Ultra SP-L
Natural substrates and products: activity with galactans from different sources, overview
Substrates and products: beta-1,4-galactan + H2O -> ? (enzyme produces a range of galacto-oligolaccharides, main products are galactose and galactobiose); galactan I + H2O -> ? (isolated from black liquor, enzyme produces a range of galacto-oligolaccharides, main products are galactose and galactobiose); enzyme liberates galactose from a lignin-carbohydrate complex isolated from softwood kraft pulp, no activity towards beta-1,3-linked galactan; the enzyme is highly active and specific for beta-galactans hydrolyzing beta-1,4-galactosidic linkages, substrate specificity, the enzyme acts on beta-1,4-linked galactan, producing a range of galacto-oligosaccharides, and on beta-1,4- and beta-1,3/6-linked arabinogalactans, the enzyme liberates galactose from a lignincarbohydrate complex isolated from softwood kraft pulp, no activity towards beta-1,3-liked galactan, overview
Specific activity: 3059 µmol/min/mg (purified enzyme); 3060 µmol/min/mg
Source tissue: commercial preparation (commercial pectinase preparation)
Post-translational modification: no glycoprotein
Subunits: monomer (1 * 38000, SDS-PAGE)
Molecular weight: 38000 Da (gel filtration); 38000 Da (SDS-PAGE, gel filtration)
pH optimum: 4.5
pH range: 3.4-5 (enzyme acts efficiently between pH 3.4 and pH 5); 3.4-5 (high activity within this range)
Temperature optimum: 50 °C (assay at)
pI: 4 (below, isoelectric focusing); 4 (pI below 4, chromatofocusing)
pH stability: 3.2-7.5 (enzyme retains at least 80% of its activity between pH 4.4 and pH 7 at 40°C after 24 h, but loses 50% of its activity below pH 3.2 and above pH 7.5); 3.2-7.5 (purified enzyme, 24 h, 40°C, 80% remaining activity at pH 4.4 and pH 7.0, less than 50% remaining activity below pH 3.2 and above pH 7.5)
Thermal stability: 40 °C (up to, purified enzyme, pH 4.5, 24 h, 80% remaining activity); 45 °C (purified enzyme, pH 4.5, 24 h, 47% remaining activity)
Purification: from a commercial product Pectinex Ultra SP-L; native enzyme from commercial pectinase preparation by anion and cation exchange chromatography, ultrafiltration, and gel filtration
Names used: beta-D-galactanase; endo-beta-1,4-D-galactanase

De Vries, R.P.; Parenicova, L.; Hinz, S.W.; Kester, H.C.; Beldman, G.; Benen, J.A.; Visser, J. The beta-1,4-endogalactanase A gene from Aspergillus niger is specifically induced on arabinose and galacturonic acid and plays an important role in the degradation of pectic hairy regions (2002), Eur. J. Biochem., 269, 4985-4993.
Organisms: Aspergillus niger
Natural substrates and products: role in degradation of both linear and L-arabinose-substitued galactan side chains of pectin
Substrates and products: arabinogalactan + H2O -> D-galactose (initial release of D-galactotriose and D-galactotetraose, prolonged incubation results in D-galactose and D-galactobiose); no activity towards D-galacto-oligosaccharides that are substituted with D-glucose at the reducing end
Specific activity: 12.3 µmol/min/mg
Molecular weight: 48500 Da (SDS-PAGE)
pH optimum: 4-4.5
Names used: endogalactanase A; GALA

Geshi, N.; Pauly, M.; Ulvskov, P. Solubilization of galactosyltransferase that synthesizes 1,4-beta-galactan side chains in pectic rhamnogalacturonan I (2002), Physiol. Plant., 114, 540-548.
Organisms: Aspergillus niger
Substrates and products: beta-1,4-galactan -> ? (main products are galactose and galactobiose)

Le Nours, J.; Ryttersgaard, C.; Lo Leggio, L.; Ostergaard, P.R.; Borchert, T.V.; Christensen, L.L.H.; Larsen, S. Structure of two fungal beta-1,4-galactanases: Searching for the basis for temperature and pH optimum (2003), Protein Sci., 12, 1195-1204.
Organisms: Aspergillus aculeatus, Humicola insolens, Thermothelomyces heterothallicus
Substrates and products: azurine cross-linked galactan + H2O -> ? (enzyme releases blue color) [Aspergillus aculeatus]; azurine cross-linked lupin-galactan + H2O -> ? (enzyme releases blue color) [Humicola insolens, Thermothelomyces heterothallicus]; beta-1,4-galactan + H2O -> ? (enzyme releases sugars from galactan) [Humicola insolens, Thermothelomyces heterothallicus]; beta-1,4-galactan + H2O -> ? (enzyme releases sugars from lupin-galactan) [Aspergillus aculeatus]
Variants: A90S/H91D (decreased pH optimum) [Thermothelomyces heterothallicus]; D128N (increased pH optimum) [Aspergillus aculeatus]
pH optimum: 3.5 (wild-type enzyme) [Aspergillus aculeatus]; 4.5 (D128N mutant) [Aspergillus aculeatus]; 6.5 (A90S/H91D mutant) [Thermothelomyces heterothallicus]; 7.5 (wild-type enzyme) [Thermothelomyces heterothallicus]; 8.5 [Humicola insolens]
pH range: 3-5.5 (at least 50% activity) [Aspergillus aculeatus]; 5.5-8.5 (at least 50% activity) [Thermothelomyces heterothallicus]; 6.5-9.5 (at least 50% activity) [Humicola insolens]
Temperature optimum: 37 °C (at pH 6.5) [Aspergillus aculeatus]; 50 °C (at pH 3.5) [Aspergillus aculeatus]; 65 °C [Humicola insolens, Thermothelomyces heterothallicus]
pH stability: 2.5-5.5 (at least 50% activity after 2 h at 37°C) [Aspergillus aculeatus]; 3.5-8.5 (at least 50% activity after 2 h at 37°C) [Humicola insolens]
Crystal structure: hanging drop vapor diffusion method [Humicola insolens, Thermothelomyces heterothallicus, Aspergillus aculeatus]

Arai, M.; Kawamata, H.; Nishi, M.; Kanamasa, S.; Sumitani, J.; Kawaguchi, T. Cloning and expression of galactanase gene from Aspergillus niger (2004), Biotechnol. Sustain. Util. Biol. Resources, 17, 302-305.
Organisms: Aspergillus niger, Aspergillus niger KF-267
Protein: gene galB [Aspergillus niger, Aspergillus niger KF-267]
Subunits: x * 42000, recombinant enzyme, SDS-PAGE [Aspergillus niger]
Molecular weight: 42000 Da (x * 42000, recombinant enzyme, SDS-PAGE) [Aspergillus niger]
Cloning: gene galB, overexpression in Aspergillus oryzae, optimization of the expression level [Aspergillus niger]
Purification: recombinant enzyme from Aspergillus oryzae in a one-sep anion exchange chromatography to homogeneity [Aspergillus niger]
Names used: endo-beta-D-1,4-galactanase [Aspergillus niger]; GALB [Aspergillus niger]

Ryttersgaard, C.; Le Nours, J.; Lo Leggio, L.; Jorgensen, C.T.; Christensen, L.L.; Bjornvad, M.; Larsen, S. The structure of endo-beta-1,4-galactanase from Bacillus licheniformis in complex with two oligosaccharide products (2004), J. Mol. Biol., 341, 107-117.
Organisms: Bacillus licheniformis
Protein: ganB (Q65CX5)
Reaction and mechanism: Galbeta(1-6)Galbeta(1-4)(L-Arafalpha(1-3))Galbeta(1-4)Galbeta(1-4)(Galbeta(1-3)Galbeta(1-3)Galbeta + H2O = Galbeta(1-6)Galbeta + L-Arafalpha(1-3)Galbeta(1-4)Galbeta(1-4)(Galbeta(1-3)Galbeta(1-3)Galbeta (active site and substrate binding structures, overview)
Natural substrates and products: beta-1,4-galactan + H2O -> galactobiose + galactotriose (plant-cell-wall-degrading enzyme involved in the hydrolysis of beta-1,4-galactan in the hairy regions of pectin)
Substrates and products: beta-1,4-galactan + H2O -> galactobiose + galactotriose (1% w/v galactan from lupin treated with arabinofuranosidase; product: product identification); no activity with galactobiose and galactotriose as substrates
Subunits: secondary and three-dimensional structure modelling and analysis, the enzyme structure shows a(betaalpha)8-barrel architecture and a calcium ion linking the long betaalpha-loops 7 and 8
pH optimum: 7.5
Temperature optimum: 40 °C
Crystal structure: purified enzyme free or in complex with products galactobiose and galactotriose, hanging drop vapour diffusion method, 0.002-0.004 ml of protein solution, containing 20-40 mg/ml protein, are mixed with 0.002 ml reservoir solution containing 21-26% w/v PEG 1500, X-ray diffraction structure determination and analysis at 2.6 A resolution, molecular replacement modelling
Cloning: overexpression in Bacillus subtilis
Purification: recombinant enzyme from Bacillus subtilis by adsorption chromatography
Names used: BLGAL; endo-beta-1,4-galactanase; the enzyme belongs to the glycoside hydrolase family 53, GH-53

Yang, H.; Ichinose, H.; Yoshida, M.; Nakajima, M.; Kobayashi, H.; Kaneko, S. Characterization of a thermostable endo-beta-1,4-D-galactanase from the hyperthermophile Thermotoga maritima (2006), Biosci. Biotechnol. Biochem., 70, 538-541.
Organisms: Thermotoga maritima
Protein: TM_1201 (Q9X0S8)
Substrates and products: galactan + H2O -> ? (initially, rather long oligosaccharides are detected as hydrolysis products of potato galactan. Then, as the reaction proceeds, mainly galactotetraose is produced. After 24 h reaction, D-galactose, beta-1,4-D-galactobiose, beta-1,4-D-galactotriose and beta-1,4-D-galactotetraose are detected as the major products from potato galactan. The enzyme hydrolyzes galactans more efficiently than pectic galactans)
Specific activity: 21.8 µmol/min/mg
Subunits: x * 64000, SDS-PAGE
Molecular weight: 64000 Da (x * 64000, SDS-PAGE)
pH optimum: 7
pH range: 5-8 (pH 5.0: about 60% of maximal activity, pH 8.0: about 70% of maximal activity)
Temperature optimum: 90 °C
Temperature range: 70-100 °C (70°C: about 50% of maximal activity, 100°C: about 95% of maximal activity)
pH stability: 3 (60°C, 60 min, about 75% loss of activity); 4-9 (60°C, 60 min, less than 20% los of activity in the pH-range 4-9); 10 (60°C, 60 min, about 60% of maximal activity)
Thermal stability: 80 °C (pH 7.0, 60 min, no loss of activity); 85 °C (pH 7.0, 60 min, about 30% loss of activity); 90 °C (pH 7.0, 60 min, about 95% loss of activity)
Cloning: overexpression in Escherichia coli
Purification: recombinant
Names used: endo-beta-1,4-D-galactanase

Le Nours, J.; De Maria, L.; Welner, D.; Jorgensen, C.T.; Christensen, L.L.; Borchert, T.V.; Larsen, S.; Lo Leggio, L. Investigating the binding of beta-1,4-galactan to Bacillus licheniformis beta-1,4-galactanase by crystallography and computational modeling (2009), Proteins, 75, 977-989.
Organisms: Bacillus licheniformis
Substrates and products: AZCL-galactan + H2O -> ? (the enzyme shows a conserved beta-turn, characteristic of GH53 enzymes, which contributes to subsites -2 to +3)
Variants: E263A (inactive nucleophile mutant)
Subunits: x * 44000, SDS-PAGE of mutant E263A
Molecular weight: 44000 Da (x * 44000, SDS-PAGE of mutant E263A)
Crystal structure: wild-type and mutant E263A in complex with methyl-beta(1-4)-galactotetraoside, grown at room temperature in hanging drops with a resolution range of 30-2.3 A. Crystals of wild-type and mutant E263A both belong to the monoclinic space group P21, containing two molecules in the asymmetric unit
Names used: beta-1,4-galactanase; BLGAL

Sakamoto, T.; Nishimura, Y.; Makino, Y.; Sunagawa, Y.; Harada, N. Biochemical characterization of a GH53 endo-beta-1,4-galactanase and a GH35 exo-beta-1,4-galactanase from Penicillium chrysogenum (2013), Appl. Microbiol. Biotechnol., 97, 2895-2906.
Organisms: Penicillium chrysogenum, Penicillium chrysogenum 31B
Protein: gal1 (B5MGR3) (gene Pcgal1) [Penicillium chrysogenum, Penicillium chrysogenum 31B]
Substrates and products: debranched sugar beet arabinan + H2O -> ? (low activity) [Penicillium chrysogenum, Penicillium chrysogenum 31B]; lupin beta-1,4-galactan + H2O -> ? (best substrate) [Penicillium chrysogenum, Penicillium chrysogenum 31B]; substrate specificity, overview. The smallest substrate for the enzyme is beta-1,4-galactotriose. No activity with sugar beet pectin, beta-1,3-galactan from larch wood, and soybean rhamnogalacturonan. No activity with 4-nitrophenly beta-D-galactopyranoside [Penicillium chrysogenum, Penicillium chrysogenum 31B]; soybean arabinogalactan + H2O -> ? (high activity) [Penicillium chrysogenum, Penicillium chrysogenum 31B]
Specific activity: 7.6 µmol/min/mg (purified recombinant enzyme, substrate lupin galactan, pH 5.0, 37°C) [Penicillium chrysogenum]
Function: evolution (the enzyme belongs to the glycosyl hydrolase family 53, GH53) [Penicillium chrysogenum]; the enzyme acts synergistically with the exo-beta-1,4-galactanase of Penicillium chrysogenum [Penicillium chrysogenum]
Localisation: extracellular (the enzyme is secreted) [Penicillium chrysogenum]
Subunits: x * 38000, native enzyme, SDS-PAGE, x * 78000, recombinant enzyme, SDS-PAGE [Penicillium chrysogenum]
Molecular weight: 38000 Da (x * 38000, native enzyme, SDS-PAGE, x * 78000, recombinant enzyme, SDS-PAGE) [Penicillium chrysogenum]; 78000 Da (x * 38000, native enzyme, SDS-PAGE, x * 78000, recombinant enzyme, SDS-PAGE) [Penicillium chrysogenum]
pH optimum: 5 [Penicillium chrysogenum]
Temperature optimum: 40 °C [Penicillium chrysogenum]
pH stability: 3-9 (purified recombinant enzyme, over 80% activity remaining after 16 h) [Penicillium chrysogenum]
Thermal stability: 40 °C (purified recombinant enzyme, pH 5.0, over 80% activity remaining after 1 h) [Penicillium chrysogenum]
Cloning: gene Pcgal1, DNA and amino acid sequence determination and analysis, sequence comparisons, recombinant expression in Escherichia coli strain BL21, subcloning in Escherichia coli strain DH5alpha [Penicillium chrysogenum]
Purification: native extracellular enzyme from the culture supernatant by ammonium sulfate fractionation, ultrafiltration, anion exchange and hydrophobic interaction chromatography, and gel filtration [Penicillium chrysogenum]
Names used: endo-beta-1,4-galactanase [Penicillium chrysogenum]; PcGAL1 [Penicillium chrysogenum]

de Lima, E.A.; Machado, C.B.; Zanphorlin, L.M.; Ward, R.J.; Sato, H.H.; Ruller, R. GH53 endo-beta-1,4-galactanase from a newly isolated Bacillus licheniformis CBMAI 1609 as an enzymatic cocktail supplement for biomass saccharification (2016), Appl. Biochem. Biotechnol., 179, 415-426 .
Organisms: Bacillus licheniformis, Bacillus licheniformis CBMAI 1609
Substrates and products: citrus fruit pectin + H2O -> ? [Bacillus licheniformis, Bacillus licheniformis CBMAI 1609]; potato galactan + H2O -> galactotetraose [Bacillus licheniformis, Bacillus licheniformis CBMAI 1609]; sugarcane bagasse + H2O -> ? [Bacillus licheniformis, Bacillus licheniformis CBMAI 1609]
Metals and ions: Ca2+ (about 110% activity at 5 mM) [Bacillus licheniformis]; Co2+ (about 130% activity at 5 mM) [Bacillus licheniformis]; K+ (about 128% activity at 5 mM) [Bacillus licheniformis]; Li+ (about 118% activity at 5 mM) [Bacillus licheniformis]; Mg2+ (about 103% activity at 5 mM) [Bacillus licheniformis]; Mn2+ (about 115% activity at 5 mM) [Bacillus licheniformis]; Na+ (about 138% activity at 5 mM) [Bacillus licheniformis]; Ni2+ (about 145% activity at 5 mM) [Bacillus licheniformis]
Inhibitors (-): Cu2+ (about 5% residual activity at 5 mM) [Bacillus licheniformis]; EDTA (about 60% residual activity at 5 mM) [Bacillus licheniformis]; EGTA (about 80% residual activity at 5 mM) [Bacillus licheniformis]; Fe3+ (about 2% residual activity at 5 mM) [Bacillus licheniformis]; Zn2+ (about 5% residual activity at 5 mM) [Bacillus licheniformis]
kcat: 555.8 s-1 for potato galactan (at pH 6.0 and 40°C) [Bacillus licheniformis]
Subunits: x * 48300, calculated from amino acid sequence [Bacillus licheniformis]
pH optimum: 6.5-8 (the enzyme shows maximum activity (more than 90 %) in the pH range over 6.5 to 8.0) [Bacillus licheniformis]
pH range: 6-9 (the enzyme retains 75% activity at pH values 6.0 and 9.0) [Bacillus licheniformis]
Temperature optimum: 40 °C [Bacillus licheniformis]
Temperature range: 20-45 °C (about 20% activity at 20°C, about 50% activity at 30°C, 100% activity at 40°C, about 70% activity at 45°C, no activity at 50°C) [Bacillus licheniformis]
pI: 5.9 (calculated from amino acid sequence) [Bacillus licheniformis]
pH stability: 4-10 (the enzyme retains more than 75 % activity after 24 h at pH 4.0-10.0) [Bacillus licheniformis]
Thermal stability: 25-45 °C (the enzyme retains nearly 100% activity after 1 h at pH 7.0 at 25-45°C, The melting temperature is 52.9°C) [Bacillus licheniformis]
Cloning: expressed in Escherichia coli BL21(DE3) cells [Bacillus licheniformis]
Purification: Ni2+-chelating affinity column chromatography and Superdex G200 gel filtration [Bacillus licheniformis]
Names used: GAL [Bacillus licheniformis]; GH53 endo-beta-1,4-galactanase [Bacillus licheniformis]

Leivas, C.; Iacomini, M.; Cordeiro, L. Structural characterization of a rhamnogalacturonan I-arabinan-type I arabinogalactan macromolecule from starfruit (Averrhoa carambola L.) (2015), Carbohydr. Polym., 121, 224-230 .
Organisms: Aspergillus niger
Substrates and products: pectic polysaccharide from Averrhoa carambola + H2O -> ? (the substrate is composed of rhamnose, arabinose, galactose and uronic acid in the 5.0:72.5:12.1:10.4 molar ratios, respectively. The arabinan moiety is formed by (1->5)-linked alpha-L-Araf units in the backbone, branched at O-3 by (1->2)- and (1->3)-linked alpha-L-Araf units, while the type I arabinogalactan is formed by (1->4)- and(1->4,6)-linked beta-D-Galp units in the backbone with (1->5)-, (1-> 3,5)- and (1-> 3)-linked alpha-L-Araf units as side chains)
Names used: endo-beta-(1->4)-D-galactanase

Bartetzko, M.P.; Schuhmacher, F.; Seeberger, P.H.; Pfrengle, F. Determining substrate specificities of beta1,4-endogalactanases using plant arabinogalactan oligosaccharides synthesized by automated glycan assembly (2017), J. Org. Chem., 82, 1842-1850 .
Organisms: Acetivibrio thermocellus, Aspergillus niger, Cellvibrio japonicus
Substrates and products: aminopentyl-beta-D-galactopyranosyl-(1-> 4)-beta-D-galactopyranosyl-(1->4)-beta-D-galactopyranosyl-(1->4)-beta-D-galactopyranoside + H2O -> ? [Aspergillus niger, Acetivibrio thermocellus, Cellvibrio japonicus]; aminopentyl-beta-D-galactopyranosyl-(1->4)-beta-D-galactopyranoside + H2O -> ? [Aspergillus niger, Acetivibrio thermocellus, Cellvibrio japonicus]; aminopentyl-beta-D-galactopyranosyl-(1->4)-beta-D-galactopyranosyl-(1->4)-beta-D-galactopyranosyl-(1->4)-beta-D-galactopyranosyl-(1->4)-beta-D-galactopyranosyl-(1-> 4)-beta-D-galactopyranoside + H2O -> ? [Aspergillus niger, Acetivibrio thermocellus, Cellvibrio japonicus]
Names used: beta1,4-endogalactanase [Aspergillus niger, Acetivibrio thermocellus, Cellvibrio japonicus]; E-EGAL [Aspergillus niger]; E-GAL [Acetivibrio thermocellus, Cellvibrio japonicus]